SPIN4
Organism: Homo sapiens
Identifier: Q56A73
Protein name: Spindlin-4

Regulation collected from pathway and interaction resources:
- AR (Androgen receptor) regulates transcription of SPIN4 [HTRIdb; PMID 20610535]

Intercellular roles and location: intracellular